Organism: Homo sapiens

Complexes listed under this subunit:
- IGF2 x2, [this subunit] x2 [PDB; PDB:3e4z]
- TGFA x2, [this subunit] x2 [PDB; PDB:3e50]
- CCL3 x2, [this subunit] x2 [PDB; PDB:3h44]
- [this subunit] x2, NPPB x2 [PDB; PDB:3n56]
- NPPA x2, [this subunit] x2 [PDB; PDB:3n57]
- CCL4 x2, [this subunit] x2 [PDB; PDB:4ral]
-  x2, [this subunit] x2, Q6GMX0 x2 [PDB; PDB:6b7z]
- GCG x2, [this subunit] x2 [PDB; PDB:6eds, PDB:2g49]
- IAPP x2, [this subunit] x2 [PDB; PDB:2g48, PDB:3hgz]
-  x2,  x2, [this subunit] x2 [PDB; PDB:6bf7, PDB:6bf9]
- INS x2,  x2, [this subunit] x2, Q6GMX0 x2 [PDB; PDB:6b70]
- [this subunit] x2 [PDB; PDB:4ifh, PDB:4pfc, PDB:7k1f, PDB:6bf8, PDB:4pes, PDB:2ypu, PDB:4lte, PDB:3e4a]
- INS x2, [this subunit] x2 [PDB; PDB:2g56, PDB:5cjo, PDB:7rze, PDB:5wob, PDB:2wc0, PDB:6b3q, PDB:7rzi, PDB:2wby]

Subunit: IDE